Pathway figure: Genome-wide association identifies a missing hydrolase for tocopherol synthesis in plants
Paper: Genome-wide association identifies a missing hydrolase for tocopherol synthesis in plants. Elise Albert, et al. Proc Natl Acad Sci U S A. 2022 Jun 7;119(23):e2113488119. PMC9191347, F6

Caption: Model for the role of VTE7 in connecting chlorophyll biosynthesis with tocopherol synthesis. Proteins are indicated by lettered boxes with black highlight indicating associations with genome-wide significance, gray highlight pathway level associations and white highlight no association in this study. VTE7 is highlighted in red and had the highest genome-wide significance in this study and the third largest kernel totalT QTL effect in the maize NAM panel (). POR is stippled black as though not associated with natural variation in this study, two maize POR paralogs had the largest kernel totalT QTL effects in the maize NAM panel (). The large white box indicates, LIL3, which physically interacts with POR and GGR associating them with the membrane. Black lines are supported directly by evidence while dashed lines are postulated. VTE5, phytol kinase; VTE6, phytylphosphate kinase; VTE2, homogentisate phytyl transferase.
